# T-box(Met) regulon

Organism: Lactobacillus salivarius subsp. salivarius UCC118
Source: RegPrecise 3
Regulator type: RNA regulatory element
Size: 5 genes in 1 operons
Method: comparative genomics reconstruction; positions are relative to the first gene's start codon

Regulated operons:
Operon metE2-metQ-metN-metP-hmrB
  Element: AAATAGCTAAGAAAA... at -319 (score 73.8)
  metE2 (LSL_0129): Methionine synthase II, vitamin-B12 independent (EC 2.1.1.14)
  metQ (LSL_0130): Methionine ABC transporter substrate-binding protein
  metN (LSL_0131): Methionine ABC transporter ATP-binding protein
  metP (LSL_0132): Methionine ABC transporter permease protein
  hmrB (LSL_0133): N-acyl-L-amino acid amidohydrolase

Biological process: Amino acid metabolism
Effector: Met-tRNA
Regulator family: RF00230
Regulog: T-box(Met) - Lactobacillaceae
